Pathway figure: Macrophage scavenger receptor 1 (MSR1) in inflammatory disorders and cancer
Paper: The role of macrophage scavenger receptor 1 (MSR1) in inflammatory disorders and cancer. Jack Gudgeon, et al. Front Immunol. 2022;13:1012002. PMC9618966, F6
Candidate Homo sapiens genes, from OCR of the figure and alias matching: TLR3, IRF3, MYD88, MVP, RAC1, LTA, MYC, FOS, JUN

Caption: Signalling pathways downstream of MSR1 initiated after specific ligand binding. Question marks within the figure highlight gaps in the knowledge regarding each pathway.
